Caption: Metabolic pathway map of the different metabolites. Green, blue and red columns indicate the relative concentration of metabolites in XNC, YXC and XNZ, respectively. Asterisks * and ** indicate a significant difference between two samples at the 0.05 and 0.01 probability level, respectively. The metabolites are abbreviated as follows: G6P, glucose-6-phosphate; F6P, fructose-6-phosphate; 3PG, 3-phosphoglycerate; PEP, phosphoenolpyruvic acid; inositol 3P, inositol-3-phosphate; xylulose 5P, xylulose-5-phosphate, ATP, adenosine triphosphate; ADP, adenosine diphosphate.
Paper: Metabolic profiles of Cuibi-1 and Zhongyan-100 flue-cured tobacco leaves in different growing regions by gas chromatography/mass spectrometry. Bo Sun, et al. R Soc Open Sci. 2018 May;5(5):180261. PMC5990828, F8
Pathway figure: Metabolic pathway map of the different metabolites
